MNXR144521: UDP-L-rhamnose:flavonol-3-O-D-glucoside L-rhamnosyltransferase

Reaction: UDP + Flavonol 3-O-[beta-L-rhamnosyl-(1->6)-beta-D-glucoside] = UDP-beta-L-rhamnose + Flavonol 3-O-beta-D-glucoside
Not balanced or not checked.
Compounds:
- UDP (MNXM1102128; chebi:58223), C9H11N2O12P2, charge -3, SMILES O=C1C=CN([C@@H]2O[C@H](COP(=O)([O-])OP(=O)([O-])[O-])[C@@H](O)[C@H]2O)C(=O)N1
- Flavonol 3-O-[beta-L-rhamnosyl-(1->6)-beta-D-glucoside] (MNXM17803; seedM:cpd02577)
- UDP-beta-L-rhamnose (MNXM1104675; chebi:83836), C15H22N2O16P2, charge -2, SMILES C[C@@H]1O[C@H](OP(=O)([O-])OP(=O)([O-])OC[C@H]2O[C@@H](N3C=CC(=O)NC3=O)[C@H](O)[C@@H]2O)[C@H](O)[C@H](O)[C@H]1O
- Flavonol 3-O-beta-D-glucoside (MNXM728228; keggC:C03946), C21H20O8, charge 0, SMILES O=C1C2=CC=CC=C2OC(C2=CC=CC=C2)=C1O[C@@H]1O[C@H](CO)[C@@H](O)[C@H](O)[C@H]1O
EC numbers: 2.4.1.159 (flavonol-3-O-glucoside L-rhamnosyltransferase)

The same reaction in each source database:
- ModelSEED rxn02736 (UDP-L-rhamnose:flavonol-3-O-D-glucoside L-rhamnosyltransferase): UDP-L-rhamnose + Flavonol 3-O-D-glucoside = UDP + Flavonol 3-O-[beta-L-rhamnosyl-(1->6)-beta-D-glucoside]
